Pathway figure: RNA sequencing-based analysis of the laying hen uterus revealed the novel genes and biological pathways involved in the eggshell biomineralization
Paper: RNA sequencing-based analysis of the laying hen uterus revealed the novel genes and biological pathways involved in the eggshell biomineralization. Nirvay Sah, et al. Sci Rep. 2018;8:16853. PMC6237962, Figure 4
Possible Homo sapiens genes, matched automatically to the figure's text: SRC, CFTR, CREM

Caption: Gene network highlighting the candidate genes and their interaction in potentially regulating the calcium-ion transport during eggshell formation derived from QIAGEN’s Ingenuity Pathway Analysis (IPA; QIAGEN Inc., https://www.qiagenbioinformatics.com/products/ingenuity-pathway-analysis). (a) Gene network for molecular transport, cellular function and maintenance, small molecule biochemistry. (b) Gene network for auditory and vestibular system development and function, organismal injury and abnormalities, cancer. Differentially expressed genes in the layers were used in Ingenuity Pathway Analysis and significant gene networks based on IPA scores were identified.
